Type: small molecule
Organism: Homo sapiens

Curated causal relations that act on it:
- ETF (complex: AMP, FAD(3-), ETFA, ETFB) up-regulates the quantity of [this small molecule] by chemical modification.
  Evidence (PMID 33450351; Homo sapiens): ETF is a two-electron and two-proton transporter as its FAD undergoes successive reduction via two-consecutive one-electron transfer steps, with the formation of an intermediate one-electron red flavin semiquinone species (FAD•−), which is then fully reduced to [this small molecule] with the uptake of one additional electron and two protons (Fig. 4a).
- FAD (small molecule) up-regulates the quantity of [this small molecule] as its precursor.
  Evidence (PMID 33450351; Homo sapiens): ETF is a two-electron and two-proton transporter as its FAD undergoes successive reduction via two-consecutive one-electron transfer steps, with the formation of an intermediate one-electron red flavin semiquinone species (FAD•−), which is then fully reduced to [this small molecule] with the uptake of one additional electron and two protons (Fig. 4a).

Regulated entity: FADH2
Identifier: CHEBI:17877